MNXR117963: RXN-13239.c

Reaction: 2 a reduced two electron carrier (MNXM36) + Antibiotic JI-20B (MNXM42251) = gentamycin C2 (MNXM738026) + 2 Acceptor (MNXM8975) + 2 H2O (WATER)
Not balanced or not checked.

The same reaction in each source database:
- MetaCyc RXN-13239: JI-20B + 2 a reduced two electron carrier => gentamicin C2 + 2 H2O + 2 an oxidized electron carrier
- ModelSEED rxn23493 (RXN-13239.c): JI-20B + 2 Donor-H2 = 2 H2O + Gentamicin C2 + 2 Acceptor
